Relations of Homo sapiens PYCARD in PhosphoSitePlus, through Pathway Commons

PYCARD has its phosphorylation controlled by ABL1 [PMID 21552520, 25814448, 31333677, 33568399].